LDB16 (SGD:S000000511)
GO-CAM causal activity model. Organism: Saccharomyces cerevisiae S288C.

Annotated activities:
- LDB16 acts in negative regulation of sphingolipid biosynthetic process [mutant phenotype: PMID 31594806]
- LDB16 has no recorded molecular function [no data found: GO_REF:0000015]
- LDB16 acts in lipid droplet organization [mutant phenotype: PMID 26572621]
Other statements:
- LDB16 (located in endoplasmic reticulum membrane) [direct assay: PMID 24434579]
- LDB16 (located in lipid droplet) [high throughput direct assay: PMID 14562095]
- LDB16 (located in mitochondrion) [high throughput direct assay: PMID 14576278]
- LDB16 (located in nuclear inner membrane) [direct assay: PMID 39622802]